MNXR195193: laccase

Reaction: 3-hydroxyanthranilate + O2 = Acceptor + 2 H2O
Not balanced or not checked.
Compounds:
- 3-hydroxyanthranilate (MNXM1108156; chebi:36559), C7H6NO3, charge -1, SMILES NC1=C(C(=O)[O-])C=CC=C1O
- O2 (MNXM735438; chebi:15379), O2, charge 0, SMILES O=O
- Acceptor (MNXM8975; keggC:C00028)
- H2O (WATER; mnx:WATER), H2O, charge 0, SMILES [H]O[H]
EC numbers: 1.10.3.2 (laccase)

The same reaction in each source database:
- SABIO-RK 15809: O2 + 3-Hydroxyanthranilate = 2 H2O + Oxidized donor
